Pathway figure: Schematic illustrating how TNF acts via the Wnt pathway leading to the development of the myofibroblast phenotype
Paper: Unraveling the signaling pathways promoting fibrosis in Dupuytren's disease reveals TNF as a therapeutic target. Liaquat S. Verjee, et al. Proc Natl Acad Sci U S A. 2013 Mar 5;110(10):E928-E937. PMC3593900, F5
Possible Homo sapiens genes, matched automatically to the figure's text: SMAD2, SMAD3, CTNNB1, APC, SMAD4

Caption: Schematic illustrating how TNF acts via the Wnt pathway leading to the development of the myofibroblast phenotype. [1] In the resting state, cytoplasmic β-catenin is phosphorylated by GSK-3β. This modification targets β-catenin for ubiquitination and proteosomal degradation. [2] Ligation by Wnt of the receptor complex comprising Frizzled and LRP5/6 leads to phosphorylation and inhibition of GSK-3β. Thus, β-catenin escapes modification and subsequent degradation, leading to accumulation of cytoplasmic β-catenin, which participates in cell–cell adherens junctions and also translocates to the nucleus. Here it binds to the transcription factors TCF/Lef and promotes the expression of genes typically associated with myofibroblasts: COL1 and α-SMA. Subsequent cytoskeletal assembly of α-SMA protein produces the contractile apparatus of the cell, with attachments to neighboring cells via cadherins and the matrix via integrins. Wnt ligand–receptor binding is competitively inhibited by Dkk-1, leading to resumption of β-catenin degradation. SB-216736 is a small molecule that increases the phosphorylation and thus specifically inhibits the activity of GSK-3β. [3] In palmar dermal fibroblasts from patients with Dupuytren's disease, TNF binding to TNFR leads to GSK-3β phosphorylation and inhibition, thereby releasing β-catenin from degradation and enabling the transcription of COL1 and α-SMA genes and assembly of an α-SMA–rich cytoskeleton. Li ions restore GSK-3β activity in these fibroblasts, thus enhancing β-catenin degradation and reversing the effect of TNF activation. [4] Binding of TGF-β1 to TGF-β1R1/2 leads to Smad2/3 phosphorylation and activation. The latter recruits Smad4 and, on entering the nucleus, leads to transcription of the same genes as the β-catenin TCF/Lef complex, namely COL1 and α-SMA. The interaction of TGF-β1R1/2 with Smad2/3 is selectively inhibited by SD-208.
